Translational balancing by PERK restores correct protein glycosylation
Translation attenuation by PERK balances ER glycoprotein synthesis with lipid-linked oligosaccharide flux. Jie Shang, et al. J Cell Biol. 2007 Feb 26;176(5):605-616. PMC2064019, F10

Translational balancing by PERK restores correct protein glycosylation. Symbol and font sizes reflect relative amounts of LLO, protein, and hexose. Arrow thicknesses represent relative activity at each step. Glycans from LLO intermediates are indicated by white squares, with extension to G3M9Gn2 indicated by attachment of black squares. (A) Under normal conditions, LLO intermediates are efficiently extended to G3M9Gn2-P-P-Dol, with proper N-glycosylation. (B) Metabolic dysfunction (for example, by limited hexose supply) reduces flux through the LLO pathway, leading to accumulation of LLO intermediates, incorrect protein glycosylation, ER stress, PERK activation, and phosphorylation of eIF2α. (C) Translational balancing requires only moderate translation attenuation by eIF2α-P. This reduces LLO consumption, allowing LLO intermediates to be extended to G3M9Gn2-P-P-Dol even with metabolic dysfunction. Note that fewer glycoproteins are produced than normal, but they are correctly glycosylated with G3M9Gn2.
